MEKK3-mediated signaling pathways in CCM pathogenesis
MEKK3 bridges gut-brain communication and cerebral cavernous malformation pathogenesis. Peng Cheng, et al. Cell Death Discov. 2026;12(NA). PMC13144326, F2

This schematic illustrates the molecular interactions involved in endothelial dysfunction and CCM pathogenesis. The CCM heterotrimeric complex, consisting of CCM1 (KRIT1), CCM2, and CCM3 (PDCD10), functions as a negative regulator of MEKK3 signaling. Upstream inputs, including TLR4-mediated inflammatory signals and ANGPT2/TIE2 signaling, activate MEKK3, leading to the transcriptional upregulation of KLF2 and KLF4. These transcription factors regulate endothelial cell function through both PI3K-AKT-mTORC1 signaling, which promotes cell proliferation, and RHOA-ROCK-pMLC signaling, which drives cytoskeletal remodeling and stress fiber formation. In addition to these intracellular pathways, VEGFR2 signaling is depicted as a distinct input regulating endothelial proliferation. The CCM complex is also associated with HEG1, which stabilizes endothelial cell junctions through interactions with β-catenin and Rap1. Loss of CCM function results in dysregulated endothelial integrity, aberrant cytoskeletal dynamics, and excessive vascular permeability, all contributing to CCM lesion progression. These pathways collectively contribute to endothelial dysfunction and CCM lesion progression. The above-described mechanisms represent only a subset of well-characterized pathways that exacerbate CCM formation, and further research is required to elucidate additional contributing factors

Possible Homo sapiens genes, matched automatically to the figure's text: CDH5, TLR4, HEG1, CTNNB1, ANGPT2, CCM2, UNC13B, KLF2, KLF4, RHOA
